A KEGG reference pathway (all organisms) (part 2 of 2)

[Further reactions]
  Reaction R07844: Lycopene <=> (2S,2'S)-Oscillol.
  Reaction R07845: (2S,2'S)-Oscillol <=> (2S,2'S)-Oscillol 2,2'-di(alpha-L-fucoside).
  Reaction R07846: Lycopene <=> R.g.-Keto I.
  Reaction R07847: R.g.-Keto I <=> R.g.-Keto III.
  Reaction R07848: R.g.-Keto I <=> Thiothece-474.
  Reaction R04801: all-trans-Neurosporene <=> beta-Zeacarotene [EC 5.5.1.19]. Catalysed by lycopene beta-cyclase (lcyB, crtL1, K06443). Genes: Arabidopsis LYC.
  Reaction R07856: beta-Zeacarotene <=> 7,8-Dihydro-beta-carotene [EC 5.5.1.19]. Catalysed by lycopene beta-cyclase (lcyB, crtL1, K06443). Genes: Arabidopsis LYC.
  all-trans-Neurosporene => Chloroxanthin. Reaction R07532: all-trans-Neurosporene + H2O <=> Chloroxanthin [EC 4.2.1.131]. Catalysed by carotenoid 1,2-hydratase (crtC, K09844).
  Chloroxanthin => 3,4-Dihydrospheroidene. Reaction R07533: Chloroxanthin + S-Adenosyl-L-methionine <=> 3,4-Dihydrospheroidene + S-Adenosyl-L-homocysteine [EC 2.1.1.210]. Catalysed by demethylspheroidene O-methyltransferase (crtF, K09846).
  Reaction R07534: Chloroxanthin <=> Demethylspheroidene [EC 1.3.99.27]. Catalysed by 1-hydroxycarotenoid 3,4-desaturase (crtD, K09845).
  Demethylspheroidene => Spheroidene. Reaction R07535: Demethylspheroidene + S-Adenosyl-L-methionine <=> Spheroidene + S-Adenosyl-L-homocysteine [EC 2.1.1.210]. Catalysed by demethylspheroidene O-methyltransferase (crtF, K09846).
  Spheroidene => Hydroxyspheroidene. Reaction R07536: Spheroidene + H2O <=> Hydroxyspheroidene [EC 4.2.1.131]. Catalysed by carotenoid 1,2-hydratase (crtC, K09844).
  Hydroxyspheroidene => Hydroxyspheroidenone. Reaction R07538: Hydroxyspheroidene + 2 Oxygen + 4 Reduced ferredoxin + 4 H+ <=> Hydroxyspheroidenone + 3 H2O + 4 Oxidized ferredoxin [EC 1.14.15.9]. Catalysed by spheroidene monooxygenase (crtA, K09847).
  Spheroidene => Spheroidenone. Reaction R07537: Spheroidene + 2 Oxygen + 4 Reduced ferredoxin + 4 H+ <=> Spheroidenone + 3 H2O + 4 Oxidized ferredoxin [EC 1.14.15.9]. Catalysed by spheroidene monooxygenase (crtA, K09847).
  Spheroidenone => Hydroxyspheroidenone. Reaction R07539: Spheroidenone + H2O <=> Hydroxyspheroidenone [EC 4.2.1.131]. Catalysed by carotenoid 1,2-hydratase (crtC, K09844).
  1-Hydroxy-1,2-dihydrolycopene => 3,4-Dihydroanhydrorhodovibrin. Reaction R07527: 1-Hydroxy-1,2-dihydrolycopene + S-Adenosyl-L-methionine <=> 3,4-Dihydroanhydrorhodovibrin + S-Adenosyl-L-homocysteine [EC 2.1.1.210]. Catalysed by demethylspheroidene O-methyltransferase (crtF, K09846).
  3,4-Dihydroanhydrorhodovibrin => 3',4'-Dihydrorhodovibrin. Reaction R07528: 3,4-Dihydroanhydrorhodovibrin + H2O <=> 3',4'-Dihydrorhodovibrin [EC 4.2.1.131]. Catalysed by carotenoid 1,2-hydratase (crtC, K09844).
  3',4'-Dihydrorhodovibrin => 3,4,3',4'-Tetrahydrospirilloxanthin. Reaction R07529: 3',4'-Dihydrorhodovibrin + S-Adenosyl-L-methionine <=> 3,4,3',4'-Tetrahydrospirilloxanthin + S-Adenosyl-L-homocysteine [EC 2.1.1.210]. Catalysed by demethylspheroidene O-methyltransferase (crtF, K09846).
  Spirilloxanthin => 2-Ketospirilloxanthin. Reaction R07525: Spirilloxanthin + 2 Oxygen + 4 Reduced ferredoxin + 4 H+ <=> 2-Ketospirilloxanthin + 3 H2O + 4 Oxidized ferredoxin [EC 1.14.15.9]. Catalysed by spheroidene monooxygenase (crtA, K09847).
  2-Ketospirilloxanthin => 2,2'-Diketospirilloxanthin. Reaction R07526: 2-Ketospirilloxanthin + 2 Oxygen + 4 Reduced ferredoxin + 4 H+ <=> 2,2'-Diketospirilloxanthin + 3 H2O + 4 Oxidized ferredoxin [EC 1.14.15.9]. Catalysed by spheroidene monooxygenase (crtA, K09847).
  4,4'-Diaponeurosporene => 4,4'-Diaponeurosporenic acid. Reaction R07654: 4,4'-Diaponeurosporene + 3 Reduced acceptor + 3 Oxygen <=> 4,4'-Diaponeurosporenic acid + 3 Acceptor + 4 H2O. Catalysed by diapolycopene oxygenase (crtP, K10210).
  4,4'-Diaponeurosporene => 4,4'-Diapolycopene. Reaction R09746: 4,4'-Diaponeurosporene + FAD <=> 4,4'-Diapolycopene + FADH2 [EC 1.3.8.2]. Catalysed by 4,4'-diapophytoene desaturase (crtN, K10209).
  4,4'-Diapolycopene => 4,4'-Diapolycopenedial. Reaction R09671: 4,4'-Diapolycopene + 4 Reduced acceptor + 4 Oxygen <=> 4,4'-Diapolycopenedial + 4 Acceptor + 6 H2O [EC 1.14.99.44]. Catalysed by diapolycopene oxygenase (crtP, K10210).
  4,4'-Diapolycopenedial => 4,4'-Diapolycopene-4,4'-dioate. Reaction R11914: 4,4'-Diapolycopenedial + 2 H2O + 2 Acceptor <=> 4,4'-Diapolycopene-4,4'-dioate + 2 Reduced acceptor [EC 1.2.99.10]. Catalysed by 4,4'-diapolycopenoate synthase (ald, crtNc, K22445); 4,4'-diapolycopenoate synthase / 4,4'-diaponeurosporenal dehydrogenase (crtNc, aldH, K25072).
  gamma-Carotene => Chlorobactene. Reaction R07541: gamma-Carotene + 2 Acceptor <=> Chlorobactene + 2 Reduced acceptor [EC 1.3.99.39]. Catalysed by carotenoid phi-ring synthase / carotenoid chi-ring synthase (crtU, cruE, K09879).
  Chlorobactene => Hydroxychlorobactene. Reaction R07543: Chlorobactene + H2O <=> Hydroxychlorobactene [EC 4.2.1.131]. Catalysed by carotenoid 1,2-hydratase (crtC, K09844).
  Reaction R07544: Hydroxychlorobactene <=> Hydroxychlorobactene glucoside. Catalysed by chlorobactene glucosyltransferase (cruC, K14597).
  Reaction R07545: Hydroxychlorobactene glucoside <=> Hydroxychlorobactene glucoside ester. Catalysed by chlorobactene lauroyltransferase (cruD, K14598).
  Reaction R07555: gamma-Carotene <=> (2'S)-Deoxymyxol 2'-alpha-L-fucoside.
  Reaction R07556: (2'S)-Deoxymyxol 2'-alpha-L-fucoside <=> (3R,2'S)-Myxol 2'-alpha-L-fucoside [EC 1.14.13.-]. Catalysed by beta-carotene hydroxylase (crtR, K02294).
  (3R,2'S)-Myxol 2'-alpha-L-fucoside => (3S,2'S)-4-Ketomyxol 2'-alpha-L-fucoside. Reaction R07557: (3R,2'S)-Myxol 2'-alpha-L-fucoside + 2 Reduced acceptor + 2 Oxygen <=> (3S,2'S)-4-Ketomyxol 2'-alpha-L-fucoside + 2 Acceptor + 3 H2O [EC 1.14.99.64]. Catalysed by beta-carotene/zeaxanthin 4-ketolase (crtW, BKT, K09836).
  Reaction R07852: gamma-Carotene <=> (2'S)-Deoxymyxol 2'-(2,4-di-O-methyl-alpha-L-fucoside).
  Reaction R07554: (2'S)-Deoxymyxol 2'-(2,4-di-O-methyl-alpha-L-fucoside) <=> (3R,2'S)-Myxol 2'-(2,4-di-O-methyl-alpha-L-fucoside) [EC 1.14.13.-]. Catalysed by beta-carotene hydroxylase (crtR, K02294).
  Reaction R07517: 1'-Hydroxy-gamma-carotene <=> 1'-Hydroxytorulene [EC 1.14.99.-]. Catalysed by 1-hydroxycarotenoid 3,4-desaturase (crtD, K09845).
  Reaction R07546: 1'-Hydroxy-gamma-carotene <=> 1'-Hydroxy-gamma-carotene glucoside. Catalysed by chlorobactene glucosyltransferase (cruC, K14597).
  Reaction R07547: 1'-Hydroxy-gamma-carotene glucoside <=> 1'-Hydroxy-gamma-carotene glucoside ester. Catalysed by chlorobactene lauroyltransferase (cruD, K14598).
  Reaction R06955: Xanthoxin <=> Xanthoxic acid.
  Reaction R06956: Xanthoxic acid <=> Abscisate.
  Abscisate => 8'-Hydroxyabscisate. Reaction R07202: Abscisate + [Reduced NADPH---hemoprotein reductase] + Oxygen <=> 8'-Hydroxyabscisate + [Oxidized NADPH---hemoprotein reductase] + H2O [EC 1.14.14.137]. Catalysed by (+)-abscisic acid 8'-hydroxylase (CYP707A, K09843). Genes: Arabidopsis CYP707A2, CYP707A4, CYP707A1, CYP707A3.
  Reaction R07576: 8'-Hydroxyabscisate <=> Phaseic acid.
  Reaction R07577: Phaseic acid <=> Dihydrophaseic acid.
  Abscisate => Abscisic acid glucose ester. Reaction R07575: Abscisate + UDP-glucose <=> Abscisic acid glucose ester + UDP [EC 2.4.1.263]. Catalysed by abscisate beta-glucosyltransferase (AOG, K14595).
  Abscisic acid glucose ester => Abscisate. Reaction R09723: Abscisic acid glucose ester + H2O <=> D-Glucose + Abscisate [EC 3.2.1.175]. Catalysed by beta-D-glucopyranosyl abscisate beta-glucosidase (BG1, K15748). Genes: Arabidopsis BGLU18.
  Reaction R06951: 9-cis-Violaxanthin <=> 9'-cis-Neoxanthin [EC 5.3.99.9]. Catalysed by neoxanthin synthase (NSY, K14594).
  Reaction R06958: Abscisic aldehyde <=> Abscisic alcohol.
  Reaction R06959: Abscisic alcohol <=> Abscisate.
  Reaction R07840: delta-Carotene <=> epsilon-Carotene [EC 5.5.1.18]. Catalysed by lycopene epsilon-cyclase (lcyE, crtL2, K06444). Genes: Arabidopsis LUT2.
  alpha-Carotene => alpha-Cryptoxanthin. Reaction R07850: alpha-Carotene + [Reduced NADPH---hemoprotein reductase] + Oxygen <=> alpha-Cryptoxanthin + [Oxidized NADPH---hemoprotein reductase] + H2O [EC 1.14.14.158]. Catalysed by carotenoid epsilon hydroxylase (LUT1, CYP97C1, K09837). Genes: Arabidopsis LUT1.
  alpha-Cryptoxanthin => Lutein. Reaction R07851: alpha-Cryptoxanthin + 2 Reduced ferredoxin + H+ + Oxygen <=> Lutein + 2 Oxidized ferredoxin + H2O [EC 1.14.15.24]. Catalysed by beta-carotene 3-hydroxylase (crtZ, K15746). Genes: Arabidopsis BETA-OHASE_1, BETA-OHASE_2.
  beta-Carotene => beta-Isorenieratene. Reaction R07857: beta-Carotene + 2 Acceptor <=> beta-Isorenieratene + 2 Reduced acceptor [EC 1.3.99.39]. Catalysed by carotenoid phi-ring synthase / carotenoid chi-ring synthase (crtU, cruE, K09879).
  beta-Isorenieratene => Isorenieratene. Reaction R07858: beta-Isorenieratene + 2 Acceptor <=> Isorenieratene + 2 Reduced acceptor [EC 1.3.99.39]. Catalysed by carotenoid phi-ring synthase / carotenoid chi-ring synthase (crtU, cruE, K09879).
  Reaction R10282: beta-Carotene <=> 9-cis-beta-Carotene [EC 5.2.1.14]. Catalysed by beta-carotene isomerase (DWARF27, K17911). Genes: Arabidopsis D27.
  9-cis-beta-Carotene => 9-cis-10'-Apo-beta-carotenal. Reaction R10557: 9-cis-beta-Carotene + Oxygen <=> 9-cis-10'-Apo-beta-carotenal + beta-Ionone [EC 1.13.11.68]. Catalysed by 9-cis-beta-carotene 9',10'-cleaving dioxygenase (CCD7, K17912). Genes: Arabidopsis CCD7.
  9-cis-10'-Apo-beta-carotenal => Carlactone. Reaction R10558: 9-cis-10'-Apo-beta-carotenal + 2 Oxygen <=> Carlactone + (2E,4E,6E)-7-Hydroxy-4-methylhepta-2,4,6-trienal [EC 1.13.11.69]. Catalysed by carlactone synthase / all-trans-10'-apo-beta-carotenal 13,14-cleaving dioxygenase (CCD8, K17913). Genes: Arabidopsis CCD8.
  Reaction R13560: Carlactone <=> (11R)-Carlactonoic acid. Catalysed by carlactone C-19 oxidase (CYP711A1, K20771). Genes: Arabidopsis CYP711A1.
  (11R)-Carlactonoic acid => (11R)-Methyl carlactonoate. Reaction R13561: (11R)-Carlactonoic acid + S-Adenosyl-L-methionine <=> (11R)-Methyl carlactonoate + S-Adenosyl-L-homocysteine [EC 2.1.1.-]. Catalysed by carlactonoate methyltransferase (CLAMT, K28535). Genes: Arabidopsis AT4G36470.
  (11R)-Methyl carlactonoate => (11R)-Hydroxymethyl carlactonoate. Reaction R13562: (11R)-Methyl carlactonoate + 2-Oxoglutarate + Oxygen <=> (11R)-Hydroxymethyl carlactonoate + Succinate + CO2 [EC 1.14.11.-]. Catalysed by methylcarlactonoate oxidoreductase (LBO1, K28536). Genes: Arabidopsis LBO1.
  Reaction R12179: beta-Carotene <=> Echinenone. Catalysed by beta-carotene ketolase (CrtO type) (crtO, K02292).
  Echinenone => 3'-Hydroxyechinenone. Reaction R07561: Echinenone + 2 Reduced ferredoxin + H+ + Oxygen <=> 3'-Hydroxyechinenone + 2 Oxidized ferredoxin + H2O [EC 1.14.15.24, 1.14.13.-]. Catalysed by beta-carotene hydroxylase (crtR, K02294); beta-carotene 3-hydroxylase (crtZ, K15746); beta-carotene 4-ketolase/3-hydroxylase (CRTS, ASY, K23037). Genes: Arabidopsis BETA-OHASE_1, BETA-OHASE_2.
  3'-Hydroxyechinenone => Phoenicoxanthin. Reaction R07566: 3'-Hydroxyechinenone + 2 Reduced acceptor + 2 Oxygen <=> Phoenicoxanthin + 2 Acceptor + 3 H2O [EC 1.14.99.64]. Catalysed by beta-carotene/zeaxanthin 4-ketolase (crtW, BKT, K09836).
  3'-Hydroxyechinenone => Adonixanthin. Reaction R07569: 3'-Hydroxyechinenone + 2 Reduced ferredoxin + H+ + Oxygen <=> Adonixanthin + 2 Oxidized ferredoxin + H2O [EC 1.14.15.24]. Catalysed by beta-carotene 3-hydroxylase (crtZ, K15746); beta-carotene 4-ketolase/3-hydroxylase (CRTS, ASY, K23037). Genes: Arabidopsis BETA-OHASE_1, BETA-OHASE_2.
  Adonixanthin => Astaxanthin. Reaction R07573: Adonixanthin + 2 Reduced acceptor + 2 Oxygen <=> Astaxanthin + 2 Acceptor + 3 H2O [EC 1.14.99.64]. Catalysed by beta-carotene/zeaxanthin 4-ketolase (crtW, BKT, K09836).
  Reaction R08102: Astaxanthin <=> Astaxanthin diester.
  Echinenone => 3-Hydroxyechinenone. Reaction R07562: Echinenone + 2 Reduced ferredoxin + H+ + Oxygen <=> 3-Hydroxyechinenone + 2 Oxidized ferredoxin + H2O [EC 1.14.15.24]. Catalysed by beta-carotene 3-hydroxylase (crtZ, K15746); beta-carotene 4-ketolase/3-hydroxylase (CRTS, ASY, K23037). Genes: Arabidopsis BETA-OHASE_1, BETA-OHASE_2.
  3-Hydroxyechinenone => Phoenicoxanthin. Reaction R07567: 3-Hydroxyechinenone + 2 Reduced acceptor + 2 Oxygen <=> Phoenicoxanthin + 2 Acceptor + 3 H2O [EC 1.14.99.63]. Catalysed by beta-carotene/zeaxanthin 4-ketolase (crtW, BKT, K09836); beta-carotene 4-ketolase/3-hydroxylase (CRTS, ASY, K23037).
  3-Hydroxyechinenone => Adonixanthin. Reaction R07570: 3-Hydroxyechinenone + 2 Reduced ferredoxin + H+ + Oxygen <=> Adonixanthin + 2 Oxidized ferredoxin + H2O [EC 1.14.15.24]. Catalysed by beta-carotene 3-hydroxylase (crtZ, K15746); beta-carotene 4-ketolase/3-hydroxylase (CRTS, ASY, K23037). Genes: Arabidopsis BETA-OHASE_1, BETA-OHASE_2.
  Reaction R12180: Echinenone <=> Canthaxanthin. Catalysed by beta-carotene ketolase (CrtO type) (crtO, K02292).
  Reaction R06948: Violaxanthin <=> Neoxanthin [EC 5.3.99.9]. Catalysed by neoxanthin synthase (NSY, K14594).
  Reaction R06949: Neoxanthin <=> 9'-cis-Neoxanthin.
  Reaction R06950: Violaxanthin <=> 9-cis-Violaxanthin.
  Reaction R07320: Violaxanthin <=> Capsorubin [EC 5.3.99.8]. Catalysed by capsanthin/capsorubin synthase (CCS1, K14593).
  Reaction R07321: Antheraxanthin <=> Capsanthin [EC 5.3.99.8]. Catalysed by capsanthin/capsorubin synthase (CCS1, K14593).
  Zeaxanthin => Adonixanthin. Reaction R07571: Zeaxanthin + 2 Reduced acceptor + 2 Oxygen <=> Adonixanthin + 2 Acceptor + 3 H2O [EC 1.14.99.64]. Catalysed by beta-carotene/zeaxanthin 4-ketolase (crtW, BKT, K09836).
  Zeaxanthin => Zeaxanthin diglucoside. Reaction R07574: Zeaxanthin + 2 UDP-glucose <=> Zeaxanthin diglucoside + 2 UDP [EC 2.4.1.276]. Catalysed by zeaxanthin glucosyltransferase (crtX, K14596).
  Reaction R07580: Zeaxanthin <=> Thermozeaxanthin.
  Reaction R07581: Thermozeaxanthin <=> Thermobiszeaxanthin.
  Reaction R07841: Zeaxanthin <=> Caloxanthin.
  Reaction R07842: Caloxanthin <=> Nostoxanthin.
  beta-Cryptoxanthin => 3'-Hydroxyechinenone. Reaction R07564: beta-Cryptoxanthin + 2 Reduced acceptor + 2 Oxygen <=> 3'-Hydroxyechinenone + 2 Acceptor + 3 H2O [EC 1.14.99.63]. Catalysed by beta-carotene/zeaxanthin 4-ketolase (crtW, BKT, K09836); beta-carotene 4-ketolase/3-hydroxylase (CRTS, ASY, K23037).
  beta-Cryptoxanthin => 3-Hydroxyechinenone. Reaction R07565: beta-Cryptoxanthin + 2 Reduced acceptor + 2 Oxygen <=> 3-Hydroxyechinenone + 2 Acceptor + 3 H2O [EC 1.14.99.64]. Catalysed by beta-carotene/zeaxanthin 4-ketolase (crtW, BKT, K09836).
  Reaction R07578: beta-Cryptoxanthin <=> Thermocryptoxanthin.
  Reaction R07579: Thermocryptoxanthin <=> Thermozeaxanthin.
  C15870 => Rhodopinal. Reaction R07834: 1-Hydroxy-1,2-dihydrolycopene <=> Rhodopinal.
  Reaction R07843: Rhodopinal <=> Rhodopinal glucoside.
  Reaction R08989: Strigolactone ABC-rings <=> 5-Deoxystrigol.
  Reaction R08990: 5-Deoxystrigol <=> Strigol [EC 1.14.13.-].
  Reaction R13559: 5-Deoxystrigol <=> Sorgomol. Catalysed by sorgomol synthase (CYP728B35, K28538).
  Reaction R08988: beta-Carotene <=> Strigolactone ABC-rings.
  Reaction R13563: (11R)-Carlactonoic acid <=> 5-Deoxystrigol. Catalysed by 5-deoxystrigol synthase (CYP722C, K28537).

[Other compounds on the map]
  all-trans-Phytoene (C05413)

Name of this pathway: Carotenoid biosynthesis
KEGG reference pathway map00906

[Modules]
  Abscisic acid biosynthesis, plants, 9'-cis-neoxanthin/9-cis-violaxanthin => abscisic acid (M00372)
  Lycopene biosynthesis, geranylgeranyl-PP => lycopene (M00097)
  Bacterioruberin biosynthesis, archaea, lycopene => bacterioruberin (M01041)
  Spirilloxanthin biosynthesis, bacteria, lycopene => spirilloxanthin (M01039)
  Lutein biosynthesis, plants, lycopene => lutein (M01040)
  Astaxanthin biosynthesis, beta-carotene => astaxanthin (M01044)
  Staphyloxanthin biosynthesis, bacteria, farnesyl-PP => staphyloxanthin (M01038)
  Xanthophyll cycle (M01046)
  Zeaxanthin biosynthesis, lycopene => beta-carotene => zeaxanthin (M01045)
  Neurosporaxanthin biosynthesis, fungi, lycopene => neurosporaxanthin (M01042)
  Okenone biosynthesis, bacteria, lycopene => okenone (M01043)

[Related pathways]
  Retinol metabolism (map00830)
  Terpenoid backbone biosynthesis (map00900)

[Cross-references]
  GO: 0016117

[References]
  Takaichi S et al. [Karotenoido-sono Tayousei to Seirikattsei] (In Japanese) SHOKABO:109-156 (2006)
  Fukuda H et al. [Shinpan Syokubutuhorumon no Sigunarudentatu] (In Japanese) Syujyunsya:165-186 (2004)
  Takaichi S. Distribution and biosynthesis of carotenoids in plants and photosynthetic bacteria. Foods and Food Ingredients Journal of Japan 212-7:524-531 (2007) doi:10.1007/978-1-4020-8815-5_6
  Seo M and Koshiba T. Complex regulation of ABA biosynthesis in plants. Trends Plant Sci 7:41-8 (2002) doi:10.1016/S1360-1385(01)02187-2
  Cunningham FX Jr et al. Carotenoid biosynthesis in the primitive red alga Cyanidioschyzon merolae. Eukaryot Cell 6:533-45 (2007) doi:10.1128/EC.00265-06
  Bartley GE et al. Two Arabidopsis thaliana carotene desaturases, phytoene desaturase and zeta-carotene desaturase, expressed in Escherichia coli, catalyze a poly-cis pathway to yield pro-lycopene. Eur J Biochem 259:396-403 (1999) PMID:9914519
  Park H et al. Identification of the carotenoid isomerase provides insight into carotenoid biosynthesis, prolamellar body formation, and photomorphogenesis. Plant Cell 14:321-32 (2002) doi:10.1105/tpc.010302
  Isaacson T et al. Analysis in vitro of the enzyme CRTISO establishes a poly-cis-carotenoid biosynthesis pathway in plants. Plant Physiol 136:4246-55 (2004) doi:10.1104/pp.104.052092
  Tian L et al. Functional analysis of beta- and epsilon-ring carotenoid hydroxylases in Arabidopsis. Plant Cell 15:1320-32 (2003) doi:10.1105/tpc.011403
  Tian L et al. The Arabidopsis LUT1 locus encodes a member of the cytochrome p450 family that is required for carotenoid epsilon-ring hydroxylation activity. Proc Natl Acad Sci U S A 101:402-7 (2004) doi:10.1073/pnas.2237237100
  Bouvier F et al. Xanthophyll biosynthesis in chromoplasts: isolation and molecular cloning of an enzyme catalyzing the conversion of 5,6-epoxycarotenoid into ketocarotenoid. Plant J 6:45-54 (1994) PMID:7920703
  Schwartz SH et al. Biochemical characterization of the aba2 and aba3 mutants in Arabidopsis thaliana. Plant Physiol 114:161-6 (1997) PMID:9159947
  Xu ZJ et al. Cloning and characterization of the abscisic acid-specific glucosyltransferase gene from adzuki bean seedlings. Plant Physiol 129:1285-95 (2002) doi:10.1104/pp.001784
  Krochko JE et al. (+)-Abscisic acid 8'-hydroxylase is a cytochrome P450 monooxygenase Plant Physiol 118:849-60 (1998) PMID:9808729
  Hannibal L et al. Isolation and characterization of canthaxanthin biosynthesis genes from the photosynthetic bacterium Bradyrhizobium sp. strain ORS278. J Bacteriol 182:3850-3 (2000) doi:10.1128/JB.182.13.3850-3853.2000
  Pinta V et al. Characterization of unusual hydroxy- and ketocarotenoids in Rubrivivax gelatinosus: involvement of enzyme CrtF or CrtA. Arch Microbiol 179:354-62 (2003) doi:10.1007/s00203-003-0538-3
  Lang HP et al. Complete DNA sequence, specific Tn5 insertion map, and gene assignment of the carotenoid biosynthesis pathway of Rhodobacter sphaeroides. J Bacteriol 177:2064-73 (1995) PMID:7721699
  Komori M et al. A null lesion in the rhodopin 3,4-desaturase of Rhodospirillum rubrum unmasks a cryptic branch of the carotenoid biosynthetic pathway. Biochemistry 37:8987-94 (1998) PMID:9636041
  SCHMIDT K et al. [CAROTENOIDS IN THIORHODACEAE. I. OKENONEAS THE PRINCIPAL CAROTENOID IN CHROMATIUM OKENII PERTY.] Arch Mikrobiol 46:117-26 (1963)
  Schmidt K. Carotenoids of purple nonsulfur bacteria. Composition and biosynthesis of the carotenoids of some strains of Rhodopseudomonas acidophila, Rhodospirillum tenue, and Rhodocyclus purpureus. Arch Mikrobiol 77:231-8 (1971) PMID:4932469
  Misawa N et al. Elucidation of the Erwinia uredovora carotenoid biosynthetic pathway by functional analysis of gene products expressed in Escherichia coli. J Bacteriol 172:6704-12 (1990) PMID:2254247
  Botella JA et al. A cluster of structural and regulatory genes for light-induced carotenogenesis in Myxococcus xanthus. Eur J Biochem 233:238-48 (1995) PMID:7588751
  Misawa N et al. Structure and functional analysis of a marine bacterial carotenoid biosynthesis gene cluster and astaxanthin biosynthetic pathway proposed at the gene level. J Bacteriol 177:6575-84 (1995) PMID:7592436
  Pelz A et al. Structure and biosynthesis of staphyloxanthin from Staphylococcus aureus. J Biol Chem 280:32493-8 (2005) doi:10.1074/jbc.M505070200
  Wieland B et al. Genetic and biochemical analyses of the biosynthesis of the yellow carotenoid 4,4'-diaponeurosporene of Staphylococcus aureus. J Bacteriol 176:7719-26 (1994) PMID:8002598
  Krugel H et al. Functional analysis of genes from Streptomyces griseus involved in the synthesis of isorenieratene, a carotenoid with aromatic end groups, revealed a novel type of carotenoid desaturase. Biochim Biophys Acta 1439:57-64 (1999) doi:10.1016/S1388-1981(99)00075-X
  Takaichi S et al. Myxoxanthophyll in Synechocystis sp. PCC 6803 is myxol 2'-dimethyl-fucoside, (3R,2'S)-myxol 2'-(2,4-di-O-methyl-alpha-L-fucoside), not rhamnoside. Plant Cell Physiol 42:756-62 (2001) doi:10.1093/pcp/pce098
  Takaichi S et al. Myxol and 4-ketomyxol 2'-fucosides, not rhamnosides, from Anabaena sp. PCC 7120 and Nostoc punctiforme PCC 73102, and proposal for the biosynthetic pathway of carotenoids. Plant Cell Physiol 46:497-504 (2005) doi:10.1093/pcp/pci049
  Fernandez-Gonzalez B et al. A new type of asymmetrically acting beta-carotene ketolase is required for the synthesis of echinenone in the cyanobacterium Synechocystis sp. PCC 6803. J Biol Chem 272:9728-33 (1997) PMID:9092504
  Mochimaru M et al. The cyanobacterium Anabaena sp. PCC 7120 has two distinct beta-carotene ketolases: CrtO for echinenone and CrtW for ketomyxol synthesis. FEBS Lett 579:6111-4 (2005) doi:10.1016/j.febslet.2005.09.081
  Cunningham FX Jr et al. Molecular structure and enzymatic function of lycopene cyclase from the cyanobacterium Synechococcus sp strain PCC7942. Plant Cell 6:1107-21 (1994) PMID:7919981
  Tsuchiya T et al. The cyanobacterium Gloeobacter violaceus PCC 7421 uses bacterial-type phytoene desaturase in carotenoid biosynthesis. FEBS Lett 579:2125-9 (2005) doi:10.1016/j.febslet.2005.02.066
  Hirabayashi H et al. The role of carotenoids in the photoadaptation of the brown-colored sulfur bacterium Chlorobium phaeobacteroides. Photochem Photobiol 79:280-5 (2004) doi:10.1111/j.1751-1097.2004.tb00396.x
  Maresca JA and Bryant DA. Two genes encoding new carotenoid-modifying enzymes in the green sulfur bacterium Chlorobium tepidum. J Bacteriol 188:6217-23 (2006) doi:10.1128/JB.00766-06
  Frigaard NU et al. Genetic manipulation of carotenoid biosynthesis in the green sulfur bacterium Chlorobium tepidum. J Bacteriol 186:5210-20 (2004) doi:10.1128/JB.186.16.5210-5220.2004
  Takaichi S et al. New carotenoids from the thermophilic green sulfur bacterium Chlorobium tepidum: 1',2'-dihydro-gamma-carotene, 1',2'-dihydrochlorobactene, and OH-chlorobactene glucoside ester, and the carotenoid composition of different strains. Arch Microbiol 168:270-6 (1997) PMID:9297463
  Yokoyama A et al. Thermocryptoxanthins: novel intermediates in the carotenoid biosynthetic pathway of Thermus thermophilus Arch Microbiol 165:342-5 (1996) PMID:8661926
  Hemmi H et al. Fusion-type lycopene beta-cyclase from a thermoacidophilic archaeon Sulfolobus solfataricus. Biochem Biophys Res Commun 305:586-91 (2003) doi:10.1016/S0006-291X(03)00798-8
  PubMed ids linked to this entry: 10395965, 10851005, 11479383, 11804826, 11884677, 12114582, 12664193, 12763034, 12782726, 14044829, 14709673, 15115301, 15292122, 15557094, 15695449, 15811329, 16020541, 16242129, 16923888, 17085635, 2254247, 4932469, 7588751, 7592436, 7721699, 7919981, 7920703, 8002598, 9636041, 9808729, 9914519, 8661926, 9092504, 9159947, 9297463
